Automatic matches of the figure's words to Homo sapiens gene names (unchecked): IL1B, ADAM17, TMPRSS2, ACE2
Automatic matches of the figure's words to Mus musculus gene names (unchecked): Adam17, Ang3, Ang2, Ang4, Ang5, Ang6, Tmprss2, Ace2

Caption: Biological mechanism of severe acute respiratory syndrome-coronavirus-2 (SARS-CoV-2) infection. Once the SARS-CoV-2 approaches the cell membrane, basal S1 subunit of viral spike glycoprotein binds to a membrane-bound molecule of angiotensin-converting enzyme 2 (ACE2). As more S1 subunits binds to membrane-bound molecules of ACE2, the membrane starts to form an envelope around the virus (an endosome). A cell membrane-bound serine protease, TMPRSS2, cleaves the S1 subunits of SARS-CoV-2 from its S2 subunits that mediated endosome entry into the cells (endocytosis). Inside the cell, viral genetic material is released by either acidification or by proteolysis (cathepsin). Viral replication and translation forms a new virion that cleaves out from cells by exocytosis. Of note, ACE2-mediated cardiovascular protection is lost following endocytosis of ACE2 with SARS-CoV-2 viral particles. The endocytosis triggers ADAM-17-mediated ectodomain shedding of tissue ACE2 [, ], which through the integrin pathway induces pathologic intracellular signalling []. Lack of ACE2 availability increases angiotensin II levels that result in detrimental effects due to increased activity of angiotensin-II type 1 receptor (AT1R) at the expense of ACE2/angiotensin (Ang) 1–7 driven protective pathways []. Viral infection also results in activation of circulatory inflammatory cytokines, antibody response and immune cells; these may damage airways epithelia. IL: interleukin; MCP: monocyte chemotactic protein 1.
Paper: Pathophysiology and potential future therapeutic targets using preclinical models of COVID-19. Rahul Kumar, et al. ERJ Open Res. 2020 Oct;6(4):00405-2020. PMC7720688, F3
Pathway figure: Biological mechanism of severe acute respiratory syndrome-coronavirus-2 (SARS-CoV-2) infection
